EC 4.2.1.33: 3-isopropylmalate dehydratase (part 1 of 2)

Reaction catalysed:
- (2R,3S)-3-isopropylmalate = (2S)-2-isopropylmalate
Other names: (2R,3S)-3-isopropylmalate hydro-lyase; 3-isopropylmalate hydro-lyase; alpha-IPM isomerase; isopropylmalate isomerase
Comments:
- Forms part of the leucine-biosynthesis pathway.
- Brings about the interconversion of the two isomers of isopropylmalate.
Class: Lyases (EC 4.-.-.-) > Carbon-oxygen lyases (EC 4.2.-.-) > Hydro-lyases (EC 4.2.1.-)
Rhea reactions: (2R,3S)-3-isopropylmalate = (2S)-2-isopropylmalate (RHEA:32287)
Cofactors recorded on its proteins: [4Fe-4S] cluster (561)
Pathways recorded on its proteins:
- Amino-acid biosynthesis; L-leucine biosynthesis; L-leucine from 3-methyl-2-oxobutanoate (1077)
- Amino-acid biosynthesis; L-isoleucine biosynthesis; 2-oxobutanoate from pyruvate (2)

Swiss-Prot proteins (1077 in 616 organisms):
- Acaryochloris marina (strain MBIC 11017): leuC (B0CG35)
- Acetivibrio thermocellus (strain ATCC 27405 / DSM 1237 / JCM 9322 / NBRC 103400 / NCIMB 10682 / NRRL B-4536 / VPI 7372) (Clostridium thermocellum): leuC (A3DHI4)
- Acidiphilium cryptum (strain JF-5): leuC (A5G0G6)
- Acidithiobacillus ferrooxidans (strain ATCC 23270 / DSM 14882 / CIP 104768 / NCIMB 8455) (Ferrobacillus ferrooxidans (strain ATCC 23270)): leuC (B7J5E0), leuD (B7J5S3)
- Acidithiobacillus ferrooxidans (strain ATCC 53993 / BNL-5-31) (Leptospirillum ferrooxidans (ATCC 53993)): leuC (B5ENJ1), leuD (B5ENJ2)
- Acidobacterium capsulatum (strain ATCC 51196 / DSM 11244 / BCRC 80197 / JCM 7670 / NBRC 15755 / NCIMB 13165 / 161): leuC (C1F700), leuD (C1F6Z9)
- Acidothermus cellulolyticus (strain ATCC 43068 / DSM 8971 / 11B): leuC (A0LVA3), leuD (A0LVA2)
- Acidovorax ebreus (strain TPSY) (Diaphorobacter sp. (strain TPSY)): leuC (B9MDK8), leuD (B9MDL1)
- Acidovorax sp. (strain JS42): leuC (A1WAS7), leuD (A1WAT0)
- Acinetobacter baumannii (strain AB0057): leuC (B7I4E1), leuD (B7I4E2)
- Acinetobacter baumannii (strain AB307-0294): leuC (B7H0T7), leuD (B7H0T6)
- Acinetobacter baumannii (strain ACICU): leuC (B2I359), leuD (B2I360)
- Acinetobacter baumannii (strain ATCC 17978 / DSM 105126 / CIP 53.77 / LMG 1025 / NCDC KC755 / 5377): leuC (A3M1S8), leuD (A3M1S9)
- Acinetobacter baumannii (strain AYE): leuD (B0V4L7)
- Acinetobacter baumannii (strain SDF): leuD (B0VLB1)
- Acinetobacter baylyi (strain ATCC 33305 / BD413 / ADP1): leuC (Q6FEW0), leuD (Q6FEV8)
- Actinobacillus pleuropneumoniae serotype 3 (strain JL03): leuC (B0BS44), leuD (B0BS43)
- Actinobacillus pleuropneumoniae serotype 5b (strain L20): leuC (A3MYL1), leuD (A3MYL0)
- Actinobacillus pleuropneumoniae serotype 7 (strain AP76): leuC (B3GZY1), leuD (B3GZY0)
- Actinobacillus succinogenes (strain ATCC 55618 / DSM 22257 / CCUG 43843 / 130Z): leuC (A6VQL0), leuD (A6VQL1)
- Actinoplanes teichomyceticus: leuC (Q44427), leuD (Q44428)
- Aeromonas hydrophila subsp. hydrophila (strain ATCC 7966 / DSM 30187 / BCRC 13018 / CCUG 14551 / JCM 1027 / KCTC 2358 / NCIMB 9240 / NCTC 8049): leuC (A0KGM7), leuD (A0KGM6)
- Aeromonas salmonicida (strain A449): leuC (A4SR64), leuD (A4SR65)
- Afipia carboxidovorans (strain ATCC 49405 / DSM 1227 / KCTC 32145 / OM5) (Oligotropha carboxidovorans): leuC (B6JAQ9), leuD (B6JAR2)
- Agrobacterium fabrum (strain C58 / ATCC 33970) (Agrobacterium tumefaciens (strain C58)): leuC (Q8UBY9), leuD (Q8UBR0)
- Akkermansia muciniphila (strain ATCC BAA-835 / DSM 22959 / JCM 33894 / BCRC 81048 / CCUG 64013 / CIP 107961 / Muc): leuC (B2UPW8)
- Albidiferax ferrireducens (strain ATCC BAA-621 / DSM 15236 / T118) (Rhodoferax ferrireducens): leuD (Q21XI0)
- Alcanivorax borkumensis (strain ATCC 700651 / DSM 11573 / NCIMB 13689 / SK2): leuC (Q0VPI0), leuD (Q0VPI1)
- Aliarcobacter butzleri (strain RM4018) (Arcobacter butzleri): leuC (A8EQZ0), leuD (A8ETJ8)
- Aliivibrio fischeri (strain ATCC 700601 / ES114) (Vibrio fischeri): leuC (Q5E858), leuD (Q5E859)
- Aliivibrio fischeri (strain MJ11) (Vibrio fischeri): leuC (B5FGH2), leuD (B5FGH1)
- Aliivibrio salmonicida (strain LFI1238) (Vibrio salmonicida (strain LFI1238)): leuC (B6ELJ8), leuD (B6ELJ7)
- Alkalilimnicola ehrlichii (strain ATCC BAA-1101 / DSM 17681 / MLHE-1): leuC (Q0A9B0), leuD (Q0A9A9)
- Alteromonas mediterranea (strain DSM 17117 / CIP 110805 / LMG 28347 / Deep ecotype): leuC (B4RVU9)
- Anaeromyxobacter dehalogenans (strain 2CP-C): leuC (Q2IJC2), leuD (Q2IJC3)
- Anaeromyxobacter dehalogenans (strain ATCC BAA-258 / DSM 21875 / 2CP-1): leuC (B8J825), leuD (B8J826)
- Anaeromyxobacter sp. (strain Fw109-5): leuC (A7HBI2), leuD (A7HBI3)
- Anaeromyxobacter sp. (strain K): leuC (B4UAN0), leuD (B4UAN1)
- Anoxybacillus flavithermus (strain DSM 21510 / WK1): leuC (B7GH21), leuD (B7GH22)
- Aquifex aeolicus (strain VF5): leuC (O67078), leuD (O67399)
- Arabidopsis thaliana (Mouse-ear cress): IIL1 (Q94AR8), SSU2 (Q9ZW84), SSU3 (Q9LYT7), SSU1 (Q9ZW85)
- Archaeoglobus fulgidus (strain ATCC 49558 / DSM 4304 / JCM 9628 / NBRC 100126 / VC-16): leuC1 (O28316), leuC2 (O28084), leuD1 (O29626), leuD2 (O28513)
- Aromatoleum aromaticum (strain DSM 19018 / LMG 30748 / EbN1) (Azoarcus sp. (strain EbN1)): leuC (Q5P1J8), leuD (Q5P1J7)
- Arthrobacter sp. (strain FB24): leuC (A0JXX8), leuD (A0JXX7)
- Azoarcus olearius: leuC (A1K4A1), leuD (A1K4A2)
- Azobacteroides pseudotrichonymphae genomovar. CFP2: leuD (B6YRN2)
- Azorhizobium caulinodans (strain ATCC 43989 / DSM 5975 / JCM 20966 / LMG 6465 / NBRC 14845 / NCIMB 13405 / ORS 571): leuD (A8ILN3)
- Azotobacter vinelandii: leuC (P96195), leuD (P96196)
- Bacillus anthracis: leuC (Q81T66), leuD (Q81T65)
- Bacillus anthracis (strain A0248): leuC (C3P4Z8), leuD (C3P4Z9)
- Bacillus anthracis (strain CDC 684 / NRRL 3495): leuC (C3L9Q5), leuD (C3L9Q4)
- Bacillus cereus (strain 03BB102): leuC (C1EMB1), leuD (C1EMB2)
- Bacillus cereus (strain AH187): leuC (B7HKC6), leuD (B7HKC7)
- Bacillus cereus (strain AH820): leuC (B7JFY7), leuD (B7JFY8)
- Bacillus cereus (strain ATCC 10987 / NRS 248): leuC (Q73B98), leuD (Q73B97)
- Bacillus cereus (strain ATCC 14579 / DSM 31 / CCUG 7414 / JCM 2152 / NBRC 15305 / NCIMB 9373 / NCTC 2599 / NRRL B-3711): leuC (Q81G10), leuD (Q81G09)
- Bacillus cereus (strain B4264): leuC (B7HHF7), leuD (B7HHF8)
- Bacillus cereus (strain G9842): leuC (B7IN95)
- Bacillus cereus (strain Q1): leuC (B9IUZ2), leuD (B9IUZ3)
- Bacillus cereus (strain ZK / E33L): leuC (Q63DX6), leuD (Q63DX5)
- Bacillus cytotoxicus (strain DSM 22905 / CIP 110041 / 391-98 / NVH 391-98): leuC (A7GMU3), leuD (A7GMU4)
- Bacillus licheniformis (strain ATCC 14580 / DSM 13 / JCM 2505 / CCUG 7422 / NBRC 12200 / NCIMB 9375 / NCTC 10341 / NRRL NRS-1264 / Gibson 46): leuC (Q65GJ0), leuD (Q65GJ1)
- Bacillus mycoides (strain KBAB4) (Bacillus weihenstephanensis): leuC (A9VLG9)
- Bacillus pumilus (strain SAFR-032): leuC (A8FFW3), leuD (A8FFW2)
- Bacillus subtilis (strain 168): leuC (P80858), leuD (P94568)
- Bacillus thuringiensis (strain Al Hakam): leuC (A0RBL4)
- Bacillus thuringiensis subsp. konkukian (strain 97-27): leuC (Q6HLF1), leuD (Q6HLF0)
- Bacillus velezensis (strain DSM 23117 / BGSC 10A6 / LMG 26770 / FZB42) (Bacillus amyloliquefaciens subsp. plantarum): leuC (A7Z7B6), leuD (A7Z7B5)
- Bacteroides fragilis (strain ATCC 25285 / DSM 2151 / CCUG 4856 / JCM 11019 / LMG 10263 / NCTC 9343 / Onslow / VPI 2553 / EN-2): leuC (Q5LAB1)
- Bacteroides fragilis (strain YCH46): leuC (Q64QP1)
- Bacteroides thetaiotaomicron (strain ATCC 29148 / DSM 2079 / JCM 5827 / CCUG 10774 / NCTC 10582 / VPI-5482 / E50): leuC (Q8A6L7)
- Beutenbergia cavernae (strain ATCC BAA-8 / DSM 12333 / CCUG 43141 / JCM 11478 / NBRC 16432 / NCIMB 13614 / HKI 0122): leuD (C5C3D1)
- Bifidobacterium adolescentis (strain ATCC 15703 / DSM 20083 / NCTC 11814 / E194a): leuC (A0ZZS7), leuD (A0ZZS8)
- Bifidobacterium animalis subsp. lactis (strain AD011): leuC (B8DVN0), leuD (B8DVN1)
- Bifidobacterium longum (strain DJO10A): leuC (B3DPI2), leuD (B3DPI3)
- Bifidobacterium longum (strain NCC 2705): leuC (Q8G4W2), leuD (Q8G4W1)
- Bifidobacterium longum subsp. infantis (strain ATCC 15697 / DSM 20088 / JCM 1222 / NCTC 11817 / S12): leuC (B7GNM7), leuD (B7GNM6)
- Blochmanniella floridana: leuC (Q7VQJ8), leuD (Q7VQJ9)
- Blochmanniella pennsylvanica (strain BPEN): leuC (Q493R2), leuD (Q493R3)
- Bordetella avium (strain 197N): leuD (Q2KYL4)
- Bordetella bronchiseptica (strain ATCC BAA-588 / NCTC 13252 / RB50) (Alcaligenes bronchisepticus): leuC (Q7WKH6), leuD1 (Q7WKH5), leuD2 (Q7WIN3)
- Bordetella parapertussis (strain 12822 / ATCC BAA-587 / NCTC 13253): leuC (Q7W931), leuD1 (Q7W930), leuD2 (Q7W749)
- Bordetella pertussis (strain Tohama I / ATCC BAA-589 / NCTC 13251): leuC (Q7VY75), leuD1 (Q7VYI1), leuD2 (Q7VY74)
- Brachyspira hyodysenteriae (strain ATCC 49526 / WA1): leuD (C0R087)
- Bradyrhizobium diazoefficiens (strain JCM 10833 / BCRC 13528 / IAM 13628 / NBRC 14792 / USDA 110): leuC1 (Q89X98), leuC2 (Q89X34), leuD (Q89X27)
- Bradyrhizobium sp. (strain BTAi1 / ATCC BAA-1182): leuD (A5E8Z8)
- Brevibacillus brevis (strain 47 / JCM 6285 / NBRC 100599): leuD (C0ZCK0)
- Brucella abortus (strain 2308): leuC (Q2YLP7), leuD (Q2YL51)
- Brucella abortus (strain S19): leuC (B2S860), leuD (B2SAF6)
- Brucella abortus biovar 1 (strain 9-941): leuC (Q57AZ0), leuD (Q579A4)
- Brucella anthropi (strain ATCC 49188 / DSM 6882 / CCUG 24695 / JCM 21032 / LMG 3331 / NBRC 15819 / NCTC 12168 / Alc 37) (Ochrobactrum anthropi): leuC (A6WXG4), leuD (A6X449)
- Brucella canis (strain ATCC 23365 / NCTC 10854 / RM-666): leuC (A9M8P2), leuD (A9MCG4)
- Brucella melitensis biotype 1 (strain ATCC 23456 / CCUG 17765 / NCTC 10094 / 16M): leuC (Q8YJC9), leuD (P65275)
- Brucella melitensis biotype 2 (strain ATCC 23457): leuC (C0RFF1), leuD (C0RM30)
- Brucella ovis (strain ATCC 25840 / 63/290 / NCTC 10512): leuC (A5VSN3)
- Brucella suis (strain ATCC 23445 / NCTC 10510): leuC (B0CIF7), leuD (A9WVP8)
- Brucella suis biovar 1 (strain 1330): leuC (Q8FYG9), leuD (P65276)
- Buchnera aphidicola subsp. Acyrthosiphon pisum (strain APS) (Acyrthosiphon pisum symbiotic bacterium): leuC (P56934), leuD (P56935)
- Buchnera aphidicola subsp. Baizongia pistaciae (strain Bp): leuC (P59519), leuD (P59516)
- Buchnera aphidicola subsp. Cinara cedri (strain Cc): leuC (Q5WPZ8)
- Buchnera aphidicola subsp. Diuraphis noxia: leuC (O85072), leuD (O85073)
- Buchnera aphidicola subsp. Macrosiphoniella ludovicianae: leuC (Q9EVG2)
- Buchnera aphidicola subsp. Pemphigus spyrothecae: leuC (P58945), leuD (P59019)
- Buchnera aphidicola subsp. Pterocomma populeum: leuD (Q9ZEZ5)
- Buchnera aphidicola subsp. Rhopalosiphum padi: leuC (P48573), leuD (P48574)
- Buchnera aphidicola subsp. Schizaphis graminum (strain Sg): leuC (O85065), leuD (O85066)
- Buchnera aphidicola subsp. Thelaxes suberi: leuC (O31293), leuD (O31294)
- Buchnera aphidicola subsp. Uroleucon aeneum: leuC (Q9EVG5)
- Buchnera aphidicola subsp. Uroleucon ambrosiae: leuC (Q9EVG8)
- Buchnera aphidicola subsp. Uroleucon erigeronensis: leuC (Q9EVH4)
- Buchnera aphidicola subsp. Uroleucon helianthicola: leuC (Q9EVH7)
- Buchnera aphidicola subsp. Uroleucon obscurum: leuC (Q9EVI0)
- Buchnera aphidicola subsp. Uroleucon rudbeckiae: leuC (Q9EVE0)
- Buchnera aphidicola subsp. Uroleucon rurale: leuC (Q9AQC6)
- Buchnera aphidicola subsp. Uroleucon solidaginis: leuC (Q9EVI3)
- Buchnera aphidicola subsp. Uroleucon sonchi: leuC (Q9EVI6)
- Burkholderia ambifaria (strain ATCC BAA-244 / DSM 16087 / CCUG 44356 / LMG 19182 / AMMD) (Burkholderia cepacia (strain AMMD)): leuC (Q0BAC8), leuD (Q0BAC6)
- Burkholderia ambifaria (strain MC40-6): leuC (B1Z1N0), leuD (B1Z1N2)
- Burkholderia cenocepacia (strain HI2424): leuC (A0AZ60)
- Burkholderia lata (strain ATCC 17760 / DSM 23089 / LMG 22485 / NCIMB 9086 / R18194 / 383): leuC (Q393X2)
- Burkholderia mallei (strain ATCC 23344): leuC (Q62AI6), leuD (Q62AI8)
- Burkholderia mallei (strain NCTC 10229): leuC (A2S127), leuD (A2S129)
- Burkholderia mallei (strain NCTC 10247): leuC (A3MBT5), leuD (A3MBT7)
- Burkholderia mallei (strain SAVP1): leuC (A1UZ32), leuD (A1UZ33)
- Burkholderia multivorans (strain ATCC 17616 / 249): leuD (A9AMB3)
- Burkholderia orbicola (strain AU 1054): leuC (Q1BM55)
- Burkholderia orbicola (strain MC0-3): leuC (B1K377), leuD (B1K375)
- Burkholderia pseudomallei (strain 1106a): leuC (A3P7N9), leuD (A3P7N7)
- Burkholderia pseudomallei (strain 1710b): leuC (Q3JKG6), leuD (Q3JKG8)
- Burkholderia pseudomallei (strain 668): leuC (A3NM77), leuD (A3NM75)
- Burkholderia pseudomallei (strain K96243): leuC (Q63JK9), leuD (Q63JL1)
- Burkholderia thailandensis (strain ATCC 700388 / DSM 13276 / CCUG 48851 / CIP 106301 / E264): leuC (Q2T7H8), leuD (Q2T7H7)
- Burkholderia vietnamiensis (strain G4 / LMG 22486) (Burkholderia cepacia (strain R1808)): leuC (A4JMB6)
- Caldanaerobacter subterraneus subsp. tengcongensis (strain DSM 15242 / JCM 11007 / NBRC 100824 / MB4) (Thermoanaerobacter tengcongensis): leuC (Q8RDK2), leuD (Q8RDK1)
- Caldicellulosiruptor bescii (strain ATCC BAA-1888 / DSM 6725 / KCTC 15123 / Z-1320) (Anaerocellum thermophilum): leuC (B9MLV4), leuD (B9MLV3)
- Caldicellulosiruptor saccharolyticus (strain ATCC 43494 / DSM 8903 / Tp8T 6331): leuC (A4XJ48), leuD (A4XJ49)
- Caldivirga maquilingensis (strain ATCC 700844 / DSM 13496 / JCM 10307 / IC-167): leuC (A8MDY8)
- Campylobacter concisus (strain 13826): leuC (A7ZFP0)
- Campylobacter curvus (strain 525.92): leuC (A7H0L8)
- Campylobacter fetus subsp. fetus (strain 82-40): leuC (A0RMG7)
- Campylobacter hominis (strain ATCC BAA-381 / DSM 21671 / CCUG 45161 / LMG 19568 / NCTC 13146 / CH001A): leuC (A7HZP6)
- Campylobacter jejuni (strain RM1221): leuC (Q5HS78), leuD (Q5HS79)
- Campylobacter jejuni subsp. doylei (strain ATCC BAA-1458 / RM4099 / 269.97): leuC (A7H665), leuD (A7H664)
- Campylobacter jejuni subsp. jejuni serotype O:2 (strain ATCC 700819 / NCTC 11168): leuC (Q9PLW1), leuD (Q9PLW2)
- Campylobacter jejuni subsp. jejuni serotype O:23/36 (strain 81-176): leuC (A1W1X0), leuD (A1W1W9)
- Campylobacter jejuni subsp. jejuni serotype O:6 (strain 81116 / NCTC 11828): leuC (A8FP33), leuD (A8FP32)
- Candida maltosa (Yeast): LEU1 (Q00464)
- Caulobacter sp. (strain K31): leuD (B0T3B7)
- Caulobacter vibrioides (strain ATCC 19089 / CIP 103742 / CB 15) (Caulobacter crescentus): leuC (Q9ABN0), leuD (Q9ABN1)
- Caulobacter vibrioides (strain NA1000 / CB15N) (Caulobacter crescentus): leuC (B8GY66), leuD (B8GY65)
- Cellvibrio japonicus (strain Ueda107) (Pseudomonas fluorescens subsp. cellulosa): leuC (B3PFN2), leuD (B3PFN3)
- Cereibacter sphaeroides (strain ATCC 17023 / DSM 158 / JCM 6121 / CCUG 31486 / LMG 2827 / NBRC 12203 / NCIMB 8253 / ATH 2.4.1.) (Rhodobacter sphaeroides): leuC (Q3IZI8), leuD (Q3IZJ0)
- Cereibacter sphaeroides (strain ATCC 17025 / ATH 2.4.3) (Rhodobacter sphaeroides): leuC (A4WNV5), leuD (A4WNV6)
- Cereibacter sphaeroides (strain ATCC 17029 / ATH 2.4.9) (Rhodobacter sphaeroides): leuC (A3PMQ9), leuD (A3PMQ7)
- Cereibacter sphaeroides (strain KD131 / KCTC 12085) (Rhodobacter sphaeroides): leuC (B9KMK4), leuD (B9KMK2)
- Chelativorans sp. (strain BNC1): leuC (Q11CQ6)
- Chloroflexus aggregans (strain MD-66 / DSM 9485): leuD (B8G7X5)
- Chloroflexus aurantiacus (strain ATCC 29364 / DSM 637 / Y-400-fl): leuD (B9LGN1)
- Chloroflexus aurantiacus (strain ATCC 29366 / DSM 635 / J-10-fl): leuD (A9WC30)
- Christiangramia forsetii (strain DSM 17595 / CGMCC 1.15422 / KT0803) (Gramella forsetii): leuD (A0M367)
- Chromobacterium violaceum (strain ATCC 12472 / DSM 30191 / JCM 1249 / CCUG 213 / NBRC 12614 / NCIMB 9131 / NCTC 9757 / MK): leuC (Q7NUB6), leuD1 (Q7NW22), leuD2 (Q7NUB8)
- Chromohalobacter israelensis (strain ATCC BAA-138 / DSM 3043 / CIP 106854 / NCIMB 13768 / 1H11) (Chromohalobacter salexigens): leuD (Q1QUQ9)
- Citrifermentans bemidjiense (strain ATCC BAA-1014 / DSM 16622 / JCM 12645 / Bem) (Geobacter bemidjiensis): leuC (B5EHU2)
- Citrobacter koseri (strain ATCC BAA-895 / CDC 4225-83 / SGSC4696): leuC (A8ALM7), leuD (A8ALM8)
- Clavibacter michiganensis subsp. michiganensis (strain NCPPB 382): leuD (A5CQN3)
- Clavibacter sepedonicus (Clavibacter michiganensis subsp. sepedonicus): leuD (B0REY1)
- Clostridioides difficile (strain 630) (Peptoclostridium difficile): leuC (Q18AJ2), leuD (Q18AJ1)
- Clostridium acetobutylicum (strain ATCC 824 / DSM 792 / JCM 1419 / IAM 19013 / LMG 5710 / NBRC 13948 / NRRL B-527 / VKM B-1787 / 2291 / W): leuC (Q97EE0), leuD (Q97EE1)
- Clostridium beijerinckii (strain ATCC 51743 / NCIMB 8052) (Clostridium acetobutylicum): leuC (A6LPX4), leuD (A6LPX5)
- Clostridium botulinum (strain Alaska E43 / Type E3): leuC (B2UYH6), leuD (B2UYT4)
- Clostridium botulinum (strain Eklund 17B / Type B): leuC (B2TIQ9), leuD (B2TIR0)
- Clostridium kluyveri (strain ATCC 8527 / DSM 555 / NBRC 12016 / NCIMB 10680 / K1): leuC (A5MZ75)
- Clostridium pasteurianum: leuD (P31960)
- Colwellia psychrerythraea (strain 34H / ATCC BAA-681) (Vibrio psychroerythus): leuC (Q47WG2), leuD (Q47WG1)
- Corynebacterium aurimucosum (strain ATCC 700975 / DSM 44827 / CIP 107346 / CN-1) (Corynebacterium nigricans): leuD (C3PFZ5)
- Corynebacterium diphtheriae (strain ATCC 700971 / NCTC 13129 / Biotype gravis): leuC (Q6NHL0), leuD (Q6NHK9)
- Corynebacterium efficiens (strain DSM 44549 / YS-314 / AJ 12310 / JCM 11189 / NBRC 100395): leuC (Q8FPR3), leuD (Q8FPR2)
- Corynebacterium glutamicum (strain ATCC 13032 / DSM 20300 / JCM 1318 / BCRC 11384 / CCUG 27702 / LMG 3730 / NBRC 12168 / NCIMB 10025 / NRRL B-2784 / 534): leuC (P58946), leuD (Q8NQV7)
- Corynebacterium glutamicum (strain R): leuC (A4QDS8), leuD (A4QDS9)
- Corynebacterium jeikeium (strain K411): leuC (Q4JUX2), leuD (Q4JUX3)
- Corynebacterium kroppenstedtii (strain DSM 44385 / JCM 11950 / CIP 105744 / CCUG 35717): leuD (C4LJF0)
- Crocosphaera subtropica (strain ATCC 51142 / BH68) (Cyanothece sp. (strain ATCC 51142)): leuC (B1WZV3)
- Cronobacter sakazakii (strain ATCC BAA-894) (Enterobacter sakazakii): leuC (A7MIC7), leuD (A7MQ53)
- Cupriavidus necator (Alcaligenes eutrophus) (Ralstonia eutropha): leuC (Q44023), leuD (Q44022)
- Cupriavidus pinatubonensis (strain JMP 134 / LMG 1197) (Cupriavidus necator (strain JMP 134)): leuC (Q46YV7), leuD (Q46YV9)
- Cyanothece sp. (strain PCC 7425 / ATCC 29141): leuC (B8HLN1)
- Cytophaga hutchinsonii (strain ATCC 33406 / DSM 1761 / CIP 103989 / NBRC 15051 / NCIMB 9469 / D465): leuC (Q11NN8), leuD (Q11NN7)
- Dechloromonas aromatica (strain RCB): leuC (Q47HR4), leuD (Q47HR2)
- Deinococcus deserti (strain DSM 17065 / CIP 109153 / LMG 22923 / VCD115): leuD (C1CVE0)
- Deinococcus radiodurans (strain ATCC 13939 / DSM 20539 / JCM 16871 / CCUG 27074 / LMG 4051 / NBRC 15346 / NCIMB 9279 / VKM B-1422 / R1): leuC1 (Q9RTY9), leuC2 (Q9RTI6), leuD1 (Q9RTY5), leuD2 (Q9RTI0)
- Delftia acidovorans (strain DSM 14801 / SPH-1): leuD (A9BNH1)
- Desulfatibacillum aliphaticivorans: leuC (B8FMM4)
- Desulfitobacterium hafniense (strain Y51): leuC (Q24XT4)
- Desulforapulum autotrophicum (strain ATCC 43914 / DSM 3382 / VKM B-1955 / HRM2) (Desulfobacterium autotrophicum): leuD (C0QDY4)
- Desulfosudis oleivorans (strain DSM 6200 / JCM 39069 / Hxd3) (Desulfococcus oleovorans): leuC (A9A043)
- Desulfovibrio desulfuricans (strain ATCC 27774 / DSM 6949 / MB): leuC (B8J4F9), leuD (B8J4G0)
- Dinoroseobacter shibae (strain DSM 16493 / NCIMB 14021 / DFL 12): leuC (A8LKJ1), leuD (A8LKI9)
- Ectopseudomonas mendocina (strain ymp) (Pseudomonas mendocina): leuC (A4XVW2), leuD (A4XVW1)
- Edwardsiella ictaluri (strain 93-146): leuC (C5B7R2), leuD (C5B7R1)
- Elusimicrobium minutum (strain Pei191): leuC (B2KBD7)
- Endomicrobium trichonymphae: leuC (B1H0A6), leuD (B1H0A5)
- Enterobacter sp. (strain 638): leuC (A4W6H7), leuD (A4W6H6)
- Eremothecium gossypii (strain ATCC 10895 / CBS 109.51 / FGSC 9923 / NRRL Y-1056) (Yeast) (Ashbya gossypii): LEU1 (Q74ZM9)
- Erwinia tasmaniensis (strain DSM 17950 / CFBP 7177 / CIP 109463 / NCPPB 4357 / Et1/99): leuD (B2VDA2)
- Erythrobacter litoralis (strain HTCC2594): leuD (Q2NC39)
- Escherichia coli (strain 55989 / EAEC): leuC (B7L4J3), leuD (B7L4J2)
- Escherichia coli (strain ATCC 8739 / DSM 1576 / NBRC 3972 / NCIMB 8545 / WDCM 00012 / Crooks): leuC (B1IRA6), leuD (B1IRA7)
- Escherichia coli (strain K12 / MC4100 / BW2952): leuC (C4ZPZ5), leuD (C4ZPZ4)
- Escherichia coli (strain K12): leuC (P0A6A6), leuD (P30126)
- Escherichia coli (strain SE11): leuC (B6HZ52), leuD (B6HZ51)
- Escherichia coli (strain SMS-3-5 / SECEC): leuC (B1LG09), leuD (B1LG08)
- Escherichia coli (strain UTI89 / UPEC): leuC (Q1RGC5), leuD (Q1RGC6)
- Escherichia coli O127:H6 (strain E2348/69 / EPEC): leuC (B7UIC2), leuD (B7UIC1)
- Escherichia coli O139:H28 (strain E24377A / ETEC): leuC (A7ZHG4), leuD (A7ZHG3)
- Escherichia coli O157:H7: leuC (Q8XA00), leuD (Q8XA01)
- Escherichia coli O157:H7 (strain EC4115 / EHEC): leuC (B5YZA8), leuD (B5YZA7)
- Escherichia coli O17:K52:H18 (strain UMN026 / ExPEC): leuC (B7N7U7), leuD (B7N7U6)
- Escherichia coli O1:K1 / APEC: leuC (A1A7C0), leuD (A1A7B9)
- Escherichia coli O45:K1 (strain S88 / ExPEC): leuC (B7MAJ7), leuD (B7MAJ6)
- Escherichia coli O6:H1 (strain CFT073 / ATCC 700928 / UPEC): leuC (P0A6A7), leuD (Q8FL79)
- Escherichia coli O6:K15:H31 (strain 536 / UPEC): leuC (Q0TLR7), leuD (Q0TLR8)
- Escherichia coli O7:K1 (strain IAI39 / ExPEC): leuC (B7NHI0), leuD (B7NHH9)
- Escherichia coli O8 (strain IAI1): leuC (B7M117), leuD (B7M116)
- Escherichia coli O81 (strain ED1a): leuC (B7MNT0), leuD (B7MNS9)
- Escherichia coli O9:H4 (strain HS): leuC (A7ZW23), leuD (A7ZW22)
- Escherichia fergusonii (strain ATCC 35469 / DSM 13698 / CCUG 18766 / IAM 14443 / JCM 21226 / LMG 7866 / NBRC 102419 / NCTC 12128 / CDC 0568-73): leuC (B7LWE0), leuD (B7LWD9)
- Flavobacterium johnsoniae (strain ATCC 17061 / DSM 2064 / JCM 8514 / BCRC 14874 / CCUG 350202 / NBRC 14942 / NCIMB 11054 / UW101) (Cytophaga johnsonae): leuC (A5FKC6)
- Francisella philomiragia subsp. philomiragia (strain ATCC 25017 / CCUG 19701 / FSC 153 / O#319-036): leuD (B0TW84)
- Francisella tularensis subsp. holarctica (strain FTNF002-00 / FTA): leuD (A7NES0)
- Francisella tularensis subsp. holarctica (strain LVS): leuD (Q2A1A1)
- Francisella tularensis subsp. holarctica (strain OSU18): leuD (Q0BK19)
- Francisella tularensis subsp. novicida (strain ATCC 15482 / CCUG 33449 / U112): leuD (A0Q406)
- Frankia alni (strain DSM 45986 / CECT 9034 / ACN14a): leuC (Q0RDK7), leuD (Q0RDK8)
- Frankia casuarinae (strain DSM 45818 / CECT 9043 / HFP020203 / CcI3): leuC (Q2J6W9), leuD (Q2J6X0)
- Geobacillus kaustophilus (strain HTA426): leuC (Q5KWJ5), leuD (Q5KWJ6)
- Geobacillus sp. (strain WCH70): leuC (C5D5L8), leuD (C5D5L7)
- Geobacillus thermodenitrificans (strain NG80-2): leuC (A4IRH6)
- Geobacter metallireducens (strain ATCC 53774 / DSM 7210 / GS-15): leuC (Q39W70)
- Geobacter sulfurreducens (strain ATCC 51573 / DSM 12127 / PCA): leuC (Q74BX5)
- Geotalea uraniireducens (strain Rf4) (Geobacter uraniireducens): leuC (A5G7U4)
- Gillisella ampelina (strain ATCC BAA-846 / DSM 112012 / S4) (Agrobacterium vitis): leuC (B9JUD6), leuD (B9JV26)
- Glaesserella parasuis serovar 5 (strain SH0165) (Haemophilus parasuis): leuC (B8F3W8), leuD (B8F3W7)
- Gloeobacter violaceus (strain ATCC 29082 / PCC 7421): leuC (Q7NFV7)
- Gloeothece citriformis (strain PCC 7424) (Cyanothece sp. (strain PCC 7424)): leuC (B7KH96)
- Gluconacetobacter diazotrophicus (strain ATCC 49037 / DSM 5601 / CCUG 37298 / CIP 103539 / LMG 7603 / PAl5): leuD (A9HS54)
- Gluconobacter oxydans (strain 621H) (Gluconobacter suboxydans): leuC (Q5FUG3), leuD (Q5FUG4)
- Granulibacter bethesdensis (strain ATCC BAA-1260 / CGDNIH1): leuC (Q0BRH4), leuD (Q0BRH5)
- Haemophilus influenzae (strain 86-028NP): leuC (Q4QLS2), leuD (Q4QLS1)
- Haemophilus influenzae (strain ATCC 51907 / DSM 11121 / KW20 / Rd): leuC (P44968), leuD (P44438)
- Haemophilus influenzae (strain PittEE): leuC (A5UD83), leuD (A5UD82)
- Haemophilus influenzae (strain PittGG): leuD (A5UIC6)
- Hahella chejuensis (strain KCTC 2396): leuC (Q2SJD8), leuD (Q2SJD7)
- Halalkalibacterium halodurans (strain ATCC BAA-125 / DSM 18197 / FERM 7344 / JCM 9153 / C-125) (Bacillus halodurans): leuC (Q9K8F0), leuD (Q9K8F1)
- Haloarcula marismortui (strain ATCC 43049 / DSM 3752 / JCM 8966 / VKM B-1809) (Halobacterium marismortui): leuC (Q5V518)
- Haloferax volcanii (strain ATCC 29605 / DSM 3757 / JCM 8879 / NBRC 14742 / NCIMB 2012 / VKM B-1768 / DS2) (Halobacterium volcanii): leuC (Q7ZAG7)
- Halorhodospira halophila (strain DSM 244 / SL1) (Ectothiorhodospira halophila (strain DSM 244 / SL1)): leuC (A1WY14)
- Halorubrum lacusprofundi (strain ATCC 49239 / DSM 5036 / JCM 8891 / ACAM 34): leuC (B9LUZ3)
- Halothermothrix orenii (strain H 168 / OCM 544 / DSM 9562): leuC (B8CX22), leuD (B8CX23)
- Helicobacter hepaticus (strain ATCC 51449 / 3B1): leuC (Q7VH31), leuD (Q7VH32)
- Heliobacterium modesticaldum (strain ATCC 51547 / Ice1): leuC (B0TCR2), leuD (B0TCR3)
- Herminiimonas arsenicoxydans: leuC (A4G4F5)
- Herpetosiphon aurantiacus (strain ATCC 23779 / DSM 785 / 114-95): leuC (A9B805), leuD (A9AZ32)
- Histophilus somni (strain 129Pt) (Haemophilus somnus): leuC (Q0I2G3), leuD (Q0I2G4)
- Histophilus somni (strain 2336) (Haemophilus somnus): leuC (B0USF4), leuD (B0USF3)
- Hydrogenobaculum sp. (strain Y04AAS1): leuC (B4U7U5), leuD (B4U7M0)
- Hydrogenovibrio crunogenus (strain DSM 25203 / XCL-2) (Thiomicrospira crunogena): leuC (Q31HI2)
- Jannaschia sp. (strain CCS1): leuC (Q28W60), leuD (Q28W72)
- Janthinobacterium sp. (strain Marseille) (Minibacterium massiliensis): leuC (A6T015)
- Karelsulcia muelleri (strain GWSS) (Sulcia muelleri): leuD (A8Z5R9)
- Kineococcus radiotolerans (strain ATCC BAA-149 / DSM 14245 / SRS30216): leuC (A6W7Q7), leuD (A6W7Q8)
- Klebsiella pneumoniae subsp. pneumoniae (strain ATCC 700721 / MGH 78578): leuC (A6T4L7), leuD (A6T4L6)
- Klebsiella variicola (strain 342) (Klebsiella pneumoniae): leuC (B5Y1W4), leuD (B5Y1W5)
- Kocuria rhizophila (strain ATCC 9341 / DSM 348 / NBRC 103217 / DC2201): leuD (B2GFK7)
- Koribacter versatilis (strain Ellin345): leuC (Q1IMI3), leuD (Q1IMI4)
- Lachnoclostridium phytofermentans (strain ATCC 700394 / DSM 18823 / ISDg) (Clostridium phytofermentans): leuC (A9KT79), leuD (A9KT78)
- Lachnospira eligens (strain ATCC 27750 / DSM 3376 / VPI C15-48 / C15-B4) (Eubacterium eligens): leuD (C4Z1K1)
- Lactococcus lactis subsp. cremoris (strain MG1363): leuC (A2RKR3), leuD (A2RKR1)
- Lactococcus lactis subsp. cremoris (strain SK11): leuC (Q02YY1)
- Lactococcus lactis subsp. lactis (strain IL1403) (Streptococcus lactis): leuC (Q02142), leuD (Q02144)
- Laribacter hongkongensis (strain HLHK9): leuC (C1DD59), leuD (C1DD62)
- Leifsonia xyli subsp. xyli (strain CTCB07): leuC (Q6AFK7), leuD (Q6AFK6)
- Leptospira borgpetersenii serovar Hardjo-bovis (strain JB197): leuD (Q04RN8)
- Leptospira borgpetersenii serovar Hardjo-bovis (strain L550): leuD (Q051Y3)
- Leptospira interrogans serogroup Icterohaemorrhagiae serovar Lai (strain 56601): leuC (Q8F4E6), leuD (Q8F4E5)
- Leptospira interrogans serogroup Icterohaemorrhagiae serovar copenhageni (strain Fiocruz L1-130): leuC (Q72RC4), leuD (Q72RC5)
- Leptothrix cholodnii (strain ATCC 51168 / LMG 8142 / SP-6) (Leptothrix discophora (strain SP-6)): leuD (B1XY42)
- Leuconostoc citreum (strain KM20): leuC (B1MVR0), leuD (B1MVQ9)
- Leuconostoc mesenteroides subsp. mesenteroides (strain ATCC 8293 / DSM 20343 / BCRC 11652 / CCM 1803 / JCM 6124 / NCDO 523 / NBRC 100496 / NCIMB 8023 / NCTC 12954 / NRRL B-1118 / 37Y): leuC (Q03UM2), leuD (Q03UM3)
- Limosilactobacillus fermentum (strain NBRC 3956 / LMG 18251) (Lactobacillus fermentum): leuC (B2GCB8), leuD (B2GCB7)
- Listeria innocua serovar 6a (strain ATCC BAA-680 / CLIP 11262): leuC (Q92A26), leuD (Q92A25)
- Listeria monocytogenes serotype 4a (strain HCC23): leuC (B8DBU2), leuD (B8DBU1)
- Listeria monocytogenes serotype 4b (strain CLIP80459): leuC (C1KWT3), leuD (C1KWT4)
- Listeria monocytogenes serotype 4b (strain F2365): leuC (Q71Y33), leuD (Q71Y32)
- Listeria monocytogenes serovar 1/2a (strain ATCC BAA-679 / EGD-e): leuC (Q8Y5R7), leuD (Q8Y5R6)
- Listeria welshimeri serovar 6b (strain ATCC 35897 / DSM 20650 / CCUG 15529 / CIP 8149 / NCTC 11857 / SLCC 5334 / V8): leuC (A0AK94), leuD (A0AK95)
- Lysinibacillus sphaericus (strain C3-41): leuC (B1HR96)
- Magnetococcus marinus (strain ATCC BAA-1437 / JCM 17883 / MC-1): leuC (A0L8J4), leuD (A0L8J5)
- Mannheimia succiniciproducens (strain KCTC 0769BP / MBEL55E): leuC1 (Q65VS0), leuC2 (Q65V07), leuD1 (Q65VR9), leuD2 (Q65V08)
- Maricaulis maris (strain MCS10) (Caulobacter maris): leuC (Q0AT09)
- Maridesulfovibrio salexigens (strain ATCC 14822 / DSM 2638 / NCIMB 8403 / VKM B-1763) (Desulfovibrio salexigens): leuD (C6BSH0)
- Marinobacter nauticus (strain ATCC 700491 / DSM 11845 / VT8) (Marinobacter aquaeolei): leuC (A1U0Y0), leuD (A1U0X9)
- Marinomonas sp. (strain MWYL1): leuC (A6VX34), leuD (A6VX35)
- Mesorhizobium japonicum (strain LMG 29417 / CECT 9101 / MAFF 303099) (Mesorhizobium loti (strain MAFF 303099)): leuC (Q98EF1), leuD (Q98E51)
- Metallosphaera sedula (strain ATCC 51363 / DSM 5348 / JCM 9185 / NBRC 15509 / TH2): leuC (A4YF03), leuD (A4YF02)
- Methanocaldococcus jannaschii (strain ATCC 43067 / DSM 2661 / JAL-1 / JCM 10045 / NBRC 100440) (Methanococcus jannaschii): leuC (P81291), leuD (Q58673)
